Organism: Homo sapiens
EC: 3.6.5.2
Location: Cell membrane; Lipid-anchor; Cytoplasm; Cytoplasmic side; cytoskeleton
General function: Involved in GTP binding
Specific function: Lacks intrinsic GTPase activity. Has a low affinity for GDP, and constitutively binds GTP. Controls rearrangements of the actin cytoskeleton. Induces the Rac-dependent neuritic process formation in part by disruption of the cortical actin filaments. Causes the formation of many neuritic processes from the cell body with disruption of the cortical actin filaments
Domains: Ras (PF00071)

Associated metabolites:
Guanosine triphosphate

Gene Ontology:
Component: intracellular; cell part
Function: gtp binding; guanyl nucleotide binding; guanyl ribonucleotide binding; purine nucleotide binding; binding; nucleotide binding
Process: biological regulation; regulation of biological process; regulation of cellular process; signal transduction; intracellular signal transduction; small gtpase mediated signal transduction

References:
PMID 14702039, PMID 15489334, PMID 9531558, PMID 11095956, PMID 10664463, PMID 11940653, PMID 12730235

Protein: Rho-related GTP-binding protein Rho6 (gene RND1, UniProt Q92730, HMDBP02857, locus 12q12); also called Rho family GTPase 1, Rnd1